Kinetic measurements of one enzymatic reaction
Rhodococcus erythropolis: NDMA-dependent alcohol dehydrogenase (EC 1.1.99.36).
  - forward direction; rate law Allosteric feedback inhibition; pH 7, 20 °C; concentration(N,N-Dimethyl-4-nitrosoaniline) 2.8e-05 M, concentration(4-(4-Methoxyphenyl)butan-1-ol) 1e-06 to 0.2 M, Km(4-(4-Methoxyphenyl)butan-1-ol) 1.9e-06 M, Vmax 6.667e-05 mol s^-1 g^-1, Ki(4-(4-Methoxyphenyl)butan-1-ol) 3.9e-05 M, Vmax/Km(4-(4-Methoxyphenyl)butan-1-ol) 1.117e+04 s^-1 g^-1

Reaction: N,N-Dimethyl-4-nitrosoaniline + 4-(4-Methoxyphenyl)butan-1-ol <-> 4-(Hydroxylamino)-N,N-dimethylaniline + 4-(4-Methoxyphenyl)butanal (SABIO-RK)